MNXR171155: reaction in the MetaNetX namespace

Reaction: dodecanamide + glyoxylate = N-dodecanoyl-(2S)-hydroxyglycine
Mass and charge balanced.
Compounds:
- dodecanamide (MNXM51463; chebi:34726), C12H25NO, charge 0, SMILES CCCCCCCCCCCC(N)=O
- glyoxylate (MNXM69; chebi:36655), C2HO3, charge -1, SMILES O=CC(=O)[O-]
- N-dodecanoyl-(2S)-hydroxyglycine (MNXM746800; chebi:142693), C14H26NO4, charge -1, SMILES CCCCCCCCCCCC(=O)N[C@@H](O)C(=O)[O-]

The same reaction in each source database:
- Rhea 58624: N-dodecanoyl-(2S)-hydroxyglycine = dodecanamide + glyoxylate
